Equation: L-lysyl(36)-[histone H3] + 3 S-adenosyl-L-methionine = N(6),N(6),N(6)-trimethyl-L-lysyl(36)-[histone H3] + 3 S-adenosyl-L-homocysteine + 3 H(+)
Left side:
- L-lysyl(36)-[histone H3]: GENERIC:9785; reactive part L-lysine residue (CHEBI:29969, position 36)
- 3 x S-adenosyl-L-methionine [S-adenosyl-L-methionine zwitterion]: CHEBI:59789; formula C15H23N6O5S, charge 1; SMILES C[S+](CC[C@H]([NH3+])C(=O)[O-])C[C@H]1O[C@@H](n2cnc3c(N)ncnc32)[C@H](O)[C@@H]1O
Right side:
- N(6),N(6),N(6)-trimethyl-L-lysyl(36)-[histone H3]: GENERIC:15536; reactive part N(6),N(6),N(6)-trimethyl-L-lysine residue (CHEBI:61961, position 36)
- 3 x S-adenosyl-L-homocysteine [S-adenosyl-L-homocysteine zwitterion]: CHEBI:57856; formula C14H20N6O5S, charge 0; SMILES Nc1ncnc2c1ncn2[C@@H]1O[C@H](CSCC[C@H]([NH3+])C(=O)[O-])[C@@H](O)[C@H]1O
- 3 x H(+) [hydron]: CHEBI:15378; formula H, charge 1; SMILES [H+]
Reaction SMILES (left to right): *N[C@@H](CCCC[NH3+])C(*)=O.C[S+](CC[C@H]([NH3+])C(=O)[O-])C[C@H]1O[C@@H](N2C=NC3=C2N=CN=C3N)[C@H](O)[C@@H]1O.C[S+](CC[C@H]([NH3+])C(=O)[O-])C[C@H]1O[C@@H](N2C=NC3=C2N=CN=C3N)[C@H](O)[C@@H]1O.C[S+](CC[C@H]([NH3+])C(=O)[O-])C[C@H]1O[C@@H](N2C=NC3=C2N=CN=C3N)[C@H](O)[C@@H]1O>>*N[C@@H](CCCC[N+](C)(C)C)C(*)=O.NC1=NC=NC2=C1N=CN2[C@@H]1O[C@H](CSCC[C@H]([NH3+])C(=O)[O-])[C@@H](O)[C@H]1O.NC1=NC=NC2=C1N=CN2[C@@H]1O[C@H](CSCC[C@H]([NH3+])C(=O)[O-])[C@@H](O)[C@H]1O.NC1=NC=NC2=C1N=CN2[C@@H]1O[C@H](CSCC[C@H]([NH3+])C(=O)[O-])[C@@H](O)[C@H]1O.[H+].[H+].[H+]
Status: approved, chemically balanced.
Specific form of: L-lysyl-[protein] + 3 S-adenosyl-L-methionine = N(6),N(6),N(6)-trimethyl-L-lysyl-[protein] + 3 S-adenosyl-L-homocysteine + 3 H(+) (RHEA:54192)

Enzymes curated in Swiss-Prot (35 proteins, 26 organisms):
- Drosophila melanogaster (Fruit fly): Set2 (Q9VYD1; physiological direction left-to-right; experimental; PMID:17560546, PMID:17936709)
- Homo sapiens (Human): SMYD5 (Q6GMV2; by similarity); SETD2 (Q9BYW2; experimental; PMID:19332550, PMID:23043551, PMID:27474439); SETD5 (Q9C0A6; physiological direction left-to-right; by similarity); PRDM9 (Q9NQV7; physiological direction left-to-right; experimental; PMID:24634223, PMID:27129774); ASH1L (Q9NR48; experimental; PMID:21239497)
- Mus musculus (Mouse): Setd2 (E9Q5F9; experimental; PMID:18157086); Smyd5 (Q3TYX3; curator inference; PMID:35680905, PMID:39083378); Setd5 (Q5XJV7; physiological direction left-to-right; experimental; PMID:31515109); Prdm9 (Q96EQ9; physiological direction left-to-right; experimental; PMID:24785241, PMID:27362481); Ash1l (Q99MY8; by similarity)
- Saccharomyces cerevisiae (strain ATCC 204508 / S288c) (Baker's yeast): SET2 (P46995; experimental; PMID:11839797, PMID:12917322, PMID:20048053)
- Aspergillus fumigatus (strain ATCC MYA-4609 / CBS 101355 / FGSC A1100 / Af293) (Neosartorya fumigata): set2 (Q4WTT2; by similarity)
- Aspergillus nidulans (strain FGSC A4 / ATCC 38163 / CBS 112.46 / NRRL 194 / M139) (Emericella nidulans): set2 (Q5ASA5; by similarity)
- Aspergillus oryzae (strain ATCC 42149 / RIB 40) (Yellow koji mold): set2 (Q2UTN6; by similarity)
- Candida albicans (strain SC5314 / ATCC MYA-2876) (Yeast): SET2 (Q59XV0; by similarity)
- Candida glabrata (strain ATCC 2001 / BCRC 20586 / JCM 3761 / NBRC 0622 / NRRL Y-65 / CBS 138) (Yeast) (Nakaseomyces glabratus): SET2 (Q6FX50; by similarity)
- Chaetomium globosum (strain ATCC 6205 / CBS 148.51 / DSM 1962 / NBRC 6347 / NRRL 1970) (Soil fungus): SET2 (Q2H988; by similarity)
- Coccidioides immitis (strain RS) (Valley fever fungus): SET2 (Q1DU03; by similarity)
- Cryptococcus deneoformans (strain B-3501A) (Cryptococcus neoformans var. neoformans serotype D): SET2 (P0CO29; by similarity)
- Cryptococcus deneoformans (strain JEC21 / ATCC MYA-565) (Cryptococcus neoformans var. neoformans serotype D): SET2 (P0CO28; by similarity)
- Danio rerio (Zebrafish) (Brachydanio rerio): smyd5 (F1RET2; by similarity); prdm9 (Q6P2A1; physiological direction left-to-right; by similarity)
- Debaryomyces hansenii (strain ATCC 36239 / CBS 767 / BCRC 21394 / JCM 1990 / NBRC 0083 / IGC 2968) (Yeast) (Torulaspora hansenii): SET2 (Q6BM04; by similarity)
- Eremothecium gossypii (strain ATCC 10895 / CBS 109.51 / FGSC 9923 / NRRL Y-1056) (Yeast) (Ashbya gossypii): SET2 (Q757Y8; by similarity)
- Gallus gallus (Chicken): SMYD5 (Q5ZIZ2; by similarity)
- Gibberella zeae (strain ATCC MYA-4620 / CBS 123657 / FGSC 9075 / NRRL 31084 / PH-1) (Wheat head blight fungus) (Fusarium graminearum): SET2 (Q4IB50; by similarity)
- Kluyveromyces lactis (strain ATCC 8585 / CBS 2359 / DSM 70799 / NBRC 1267 / NRRL Y-1140 / WM37) (Yeast) (Candida sphaerica): SET2 (Q6CXP5; by similarity)
- Mycosarcoma maydis (Corn smut fungus) (Ustilago maydis): SET2 (Q4PBL3; by similarity)
- Neurospora crassa (strain ATCC 24698 / 74-OR23-1A / CBS 708.71 / DSM 1257 / FGSC 987): set-2 (Q7RZU4; by similarity)
- Plasmodium falciparum (isolate 3D7): SETVS (Q8IE95; curator inference; PMID:23823717)
- Rattus norvegicus (Rat): Prdm9 (P0C6Y7; physiological direction left-to-right; by similarity)
- Schizosaccharomyces pombe (strain 972 / ATCC 24843) (Fission yeast): set2 (O14026; by similarity)
- Xenopus laevis (African clawed frog): smyd5 (Q6GPQ4; by similarity)
- Yarrowia lipolytica (strain CLIB 122 / E 150) (Yeast) (Candida lipolytica): set-2 (Q6C5G5; by similarity)

Literature: PMID:16087749, PMID:11839797, PMID:12917322, PMID:30310854, PMID:20048053

Enzyme classification: EC 2.1.1.359, [histone H3]-lysine(36) N-trimethyltransferase
Gene Ontology function: GO:0140955 histone H3K36 trimethyltransferase activity
Cross-references: MetaCyc RXN-20619
Comment: Multi-step reaction: RHEA:60312 + RHEA:60316 + RHEA:60320
Rhea entry RHEA:60324.
